alpha-keto-beta-methylvaleric acid
Rattus norvegicus, Comparative Toxicogenomics Database, MeSH C016211

Effects on cell and tissue processes:
- [Lidocaine affects carboxylic acid metabolic process] which results in increased abundance of alpha-keto-beta-methylvaleric acid, in Schwann Cells, Cell Line, Transformed (PMID 39580065)
- [[Polychlorinated Biphenyls results in increased abundance of [Polychlorinated Biphenyls co-treated with Chlorodiphenyl (54% Chlorine)]] which affects carboxylic acid metabolic process] which results in decreased abundance of alpha-keto-beta-methylvaleric acid, in Plasma (PMID 34994547)
- [Carticaine affects carboxylic acid transport] which results in increased secretion of alpha-keto-beta-methylvaleric acid, in Schwann Cells, Cell Line, Transformed (PMID 39580065)
- [Lidocaine affects carboxylic acid transport] which results in increased secretion of alpha-keto-beta-methylvaleric acid, in Schwann Cells, Cell Line, Transformed (PMID 39580065)
- [Cisplatin affects organic acid metabolic process] which results in decreased abundance of alpha-keto-beta-methylvaleric acid, in Serum (PMID 39182635)
